Caption: NAD+ metabolism. Tumour cells depend more on glycolysis (in blue) than on OXPHOS from the mitochondria (in dashed black). The pentose phosphate pathway (in purple), serine biosynthesis (in green), and fatty acid synthesis (in red) are highly activated in cancer and depend on glycolysis, which is the axis of cancer metabolism. Glutaminolysis (in brown) is also increased as the main source of nitrogen in the cell. The NAD+/NADH and NADP+/NADPH cofactors participate in all these pathways, allowing rapid energy production, the elimination of excess ROS, and the synthesis of macromolecules to support tumour proliferation and development.
Paper: Nicotinamide Adenine Dinucleotide (NAD) Metabolism as a Relevant Target in Cancer. Lola E. Navas, et al. Cells. 2022 Sep;11(17):2627. PMC9454445, F1
Pathway figure: Nicotinamide Adenine Dinucleotide (NAD) Metabolism as a Relevant Target in Cancer
